# GTPase ERas (gene ERAS, UniProt Q7Z444, HMDBP08522); also called E-Ras, Embryonic stem cell-expressed Ras

Organism: Homo sapiens
EC: 3.6.5.2
Location: Cell membrane; Lipid-anchor; Cytoplasmic side
General function: Involved in GTP binding
Specific function: Ras proteins bind GDP/GTP and possess intrinsic GTPase activity. Plays an important role in the tumor-like growth properties of embryonic stem cells
Domains: Ras (PF00071)

## Associated metabolites
Guanosine triphosphate

## Gene Ontology
Component: cell part; intracellular; membrane
Function: purine nucleotide binding; gtpase activity; gtp binding; guanyl ribonucleotide binding; guanyl nucleotide binding; nucleoside-triphosphatase activity; binding; pyrophosphatase activity; hydrolase activity, acting on acid anhydrides, in phosphorus-containing anhydrides; hydrolase activity, acting on acid anhydrides; hydrolase activity; catalytic activity; nucleotide binding
Process: signal transduction; regulation of cellular process; regulation of biological process; biological regulation; intracellular signal transduction; small gtpase mediated signal transduction

## References
PMID 15489334, PMID 12774123